GPM6B (Homo sapiens): relations recorded in Comparative Toxicogenomics Database
Gene-to-gene relations here were derived automatically, often by joining two papers through a shared chemical. They need not mean that one gene acts on the other.

GPM6B has its expression controlled by INS [PMID 28628672]; NOG [PMID 27188386]; TGFB1 [PMID 30165855].
GPM6B has its state changed by ABCB1 [PMID 25728017, 28903495]; ALAD [PMID 16341691, 19515364, 20510440, 28903495, 30025905, 30081045]; ALDH2 [PMID 28212632, 28903495]; BACH1 [PMID 28903495, 36096218]; GCLM [PMID 25728017, 28903495]; GSTT1 [PMID 25728017, 28903495]; HECTD4 [PMID 28212632, 28903495]; MT2A [PMID 22005883, 28903495]; MYL2 [PMID 28212632, 28903495]; SLC11A2 [PMID 25483413, 28903495]; SLC4A7 [PMID 17687451, 28903495]; STIM1 [PMID 24953315, 28903495]; TRPC1 [PMID 24953315, 28903495]; VDR [PMID 19515364, 20692022, 23433214, 28903495].
GPM6B is affected by 17beta-estradiol [PMID 30165855]; 17beta-hydroxy-5alpha-androstan-3-one [PMID 29581250]; 2,3,7,8-tetrachlorodibenzodioxine [PMID 20106945]; 3-isobutyl-1-methyl-7H-xanthine [PMID 28628672]; 5-aza-2'-deoxycytidine [PMID 23300844]; 6alpha-methylprednisolone [PMID 19192274]; Aflatoxin B2 alpha [PMID 30157460]; Arsenic Trioxide [PMID 26705709]; CGP 52608 [PMID 28238834]; Copper [PMID 20971185]; S-(1,2-dichlorovinyl)-L-cysteine [PMID 35811015]; aflatoxin B1 [PMID 20106945, 27153756, 30157460]; all-trans-retinoic acid [PMID 21934132]; azathioprine [PMID 19192274]; benzo[a]pyrene [PMID 27901495, 30157460, 32234424]; benzo[e]pyrene [PMID 30157460]; bexarotene [PMID 17178900]; bis(2-ethylhexyl) phthalate [PMID 31163220]; butanal [PMID 26079696]; chromium(6+) [PMID 17382205]; cisplatin [PMID 23300844]; cocaine [PMID 12629581]; cyclosporin A [PMID 20106945]; dexamethasone [PMID 28628672]; dorsomorphin [PMID 27188386].
GPM6B is affected by entinostat [PMID 26272509, 27188386]; indometacin [PMID 28628672]; lead(0) [PMID 28903495]; lipopolysaccharide [PMID 35811015]; mercury dibromide [PMID 26272509, 27188386]; methapyrilene [PMID 30157460]; methotrexate [PMID 19192274]; methyl methanesulfonate [PMID 23649840]; nickel sulfate [PMID 17382205]; p-chloromercuribenzoic acid [PMID 26272509, 27188386]; paracetamol [PMID 29067470]; phenobarbital [PMID 19159669]; phenylmercury acetate [PMID 26272509, 27188386]; potassium chromate [PMID 17382205]; prednisolone [PMID 19192274]; sodium aurothiomalate [PMID 19192274]; sulforaphane [PMID 31838189]; temozolomide [PMID 31758290]; testosterone enanthate [PMID 17440010]; trichostatin A [PMID 24935251, 26272509, 27188386]; triclosan [PMID 30510588]; tunicamycin [PMID 22378314]; valproic acid [PMID 23179753, 25979313, 26272509, 27188386, 29154799]; xylitol [PMID 32275922].
GPM6B is in a complex with RORA.